One subsystem of Staphylococcus aureus N315 (BioModels MODEL2007150001), a genome-scale metabolic model of Staphylococcus aureus: 1 reaction and 1 gene.
The model assigns no subsystems; reactions are grouped by the KEGG pathway of their KEGG reaction, so a group may be only a fragment of its pathway.

- (Hydroxymethylphenyl)succinyl-CoA + NAD+ <=> Benzoylsuccinyl-CoA + NADH + H+ in the cytosol. (3S)-3-Hydroxyacyl-CoA:NAD+ oxidoreductase (EC 1.1.1.35), encoded by SA0224.

Subsystem: Toluene degradation